Estrogen receptor alpha and NFATc1 bind to a bone mineral density-associated SNP to repress WNT5B in osteoblasts
Estrogen receptor alpha and NFATc1 bind to a bone mineral density-associated SNP to repress WNT5B in osteoblasts. Sarocha Suthon, et al. Am J Hum Genet. 2022 Jan 6;109(1):97-115. PMC8764205, F8

Model of the regulation of WNT5B expression at SNP rs2887571 and the signaling pathway of WNT5B in osteoblasts(A) The molecular mechanisms of ERα and NFATc1 at SNP rs2887571 in cells with homozygous AA (right) or homozygous GG (left) at rs2887571. (Top) Homozygous GG has increased ERα, NFATc1 and SIN3A compared to homozygous AA, which results in lower endogenous WNT5B expression due to the repressive effects of SIN3A. (Bottom) The presence of E2 recruits SIN3A to suppress the expression of WNT5B in both genotypes, with increased suppression in cells with GG due to increased recruitment of SIN3A.(B) WNT5B binds with ROR1/2 then activates DVL2/3, RAC1/CDC42, p-JNK, and p-c-Fos. Phosphorylation of SIN3A by CDK5 results in proteasome degradation. WNT5B inhibits phosphorylation of CDK5 (Tyr15), resulting in accumulation of SIN3A. WNT5B also inhibits β-catenin activity in osteoblasts. Solid lines indicate the signaling pathways described in this study. The dashed line indicates the signaling that has been previously reported. P indicates phosphorylation. Created with BioRender.com

Candidate Homo sapiens genes, from OCR of the figure and alias matching: SIN3A, NFATC1, CTNNB1, ROR2, ROR1, WNT5B, DVL3, DVL2, RAC1, CDC42, ROCK2, CDK5, TF
